Organism: Mus musculus

Receptors in cell-cell communication lists:
[this ligand] (Gap junction delta-4 protein): listed by NeuronChatDB; Gap-junction-protein

Ligand: Gjd4
Protein name: Gap junction delta-4 protein